A KEGG ortholog group

[Pathways]
* Neuroactive ligand-receptor interaction (map04080)

[Functional classification]
* KEGG Orthology (KO) > Brite Hierarchies > Protein families: signaling and cellular processes > G protein-coupled receptors
* G protein-coupled receptors > Rhodopsin family > Peptide > Neuropeptide FF

This ortholog is neuropeptide FF receptor 1.
KEGG ortholog K04240
Symbol: NPFFR1

[Genes in model organisms]
* Homo sapiens (human): NPFFR1
* Mus musculus (house mouse): Npffr1
* Rattus norvegicus (rat): Npffr1
* Danio rerio (zebrafish): npffr1l1, npffr1l3, npffr1l2

[Cross-references]
* GO: 0008188

[References]
* Bonini JA et al. Identification and characterization of two G protein-coupled receptors for neuropeptide FF. J Biol Chem 275:39324-31 (2000) doi:10.1074/jbc.M004385200
